CSNK1D
Organism: Homo sapiens
Modification: phosphorylation
Protein name: Casein kinase I isoform delta

Substrates and sites (the sources may list a subunit or partner of the modifying enzyme):
APC: Ser1279 [KEA; PMID 11487578]; Ser1392 [KEA; PMID 11487578]; Ser1504 [HPRD, PhosphoSite]; Ser1505 [HPRD, PhosphoSite]; Ser1507 [HPRD, PhosphoSite]; Ser1510 [HPRD, PhosphoSite]
AXIN1: Ser46 [SIGNOR; PMID 12000790]
BACE1: Ser429 [HPRD, KEA; PMID 11278841, 11860271]; Ser454 [HPRD, KEA; PMID 11278841, 11860271]; Ser473 [HPRD, KEA; PMID 11278841, 11860271]; Ser498 [HPRD, KEA, PhosphoSite, SIGNOR, phosphoELM; PMID 11278841, 11860271]
BID: Thr59 [KEA; PMID 11583622]; Ser64 [KEA; PMID 11583622]; Thr105 [KEA; PMID 11583622]; Ser110 [KEA; PMID 11583622]
CDH1: Ser844 [KEA, PhosphoSite, SIGNOR, phosphoELM; PMID 17353278]
CDK5: Ser159 [HPRD, KEA, PhosphoSite, SIGNOR, phosphoELM; PMID 10500146]
CSNK1E: Ser323 [KEA; PMID 10542239]; Thr325 [KEA; PMID 10542239]; Thr334 [KEA; PMID 10542239]; Thr337 [KEA; PMID 10542239]; Ser368 [KEA; PMID 10542239]; Ser405 [KEA; PMID 10542239]; Thr407 [KEA; PMID 10542239]; Ser408 [KEA; PMID 10542239]
CTNNB1: Ser45 [HPRD, KEA, NCI-PID, PhosphoSite, SIGNOR, phosphoELM; PMID 11818547, 11955436, 12000790, 12114015, 10023673, 10488109, 14966280, 9312064, 9482734]
DCK: Ser11 [HPRD, PhosphoSite]; Ser15 [HPRD, PhosphoSite]; Thr72 [HPRD, PhosphoSite]; Ser74 [HPRD, PhosphoSite, SIGNOR, phosphoELM; PMID 20637175]
DVL2: Ser143 [PhosphoSite, SIGNOR; PMID 22609948]; Thr224 [PhosphoSite, SIGNOR; PMID 22609948]
EPAS1: Ser383 [PhosphoSite]; Thr528 [PhosphoSite]
GJA1: Ser325 [HPRD, KEA, PhosphoSite, SIGNOR; PMID 12270943]; Ser328 [HPRD, KEA, PhosphoSite, SIGNOR; PMID 12270943]; Ser330 [HPRD, KEA, PhosphoSite, SIGNOR; PMID 12270943, 18578522]
HIF1A: Ser247 [PhosphoSite, SIGNOR; PMID 20699359]; Ser271 [PhosphoSite]
KIR3DL1: Ser385 [PhosphoSite, SIGNOR; PMID 17911614]; Ser388 [PhosphoSite, SIGNOR; PMID 17911614]
LRP6: Thr1479 [REACH, SIGNOR; PMID 23778311, 35487243]; Ser1490 [PhosphoSite]; Thr1493 [SIGNOR; PMID 35487243]
LZTS2: Ser220 [PhosphoSite]; Ser224 [PhosphoSite]; Ser273 [PhosphoSite]; Ser277 [PhosphoSite]
MAPT: Ser202 [PhosphoSite]; Thr205 [PhosphoSite]; Ser396 [PhosphoSite, SIGNOR; PMID 14761950]; Ser404 [PhosphoSite]; Ser519 [SIGNOR; PMID 14761950]; Thr522 [SIGNOR; PMID 14761950]; Ser537 [HPRD, PhosphoSite, phosphoELM]; Thr540 [HPRD, PhosphoSite, phosphoELM]; Ser721 [SIGNOR; PMID 14761950]; Ser731 [HPRD, PhosphoSite, phosphoELM]; Ser739 [HPRD, PhosphoSite, phosphoELM]
MDM2: Ser118 [PhosphoSite, SIGNOR; PMID 20708156]; Ser121 [PhosphoSite, SIGNOR; PMID 20708156]; Ser124 [PhosphoSite]; Ser127 [PhosphoSite]; Ser166 [PhosphoSite]; Ser172 [HPRD, PhosphoSite, phosphoELM]; Ser176 [PhosphoSite]; Ser178 [PhosphoSite]; Ser182 [PhosphoSite]; Ser220 [PhosphoSite]; Ser226 [PhosphoSite]; Ser229 [PhosphoSite]; Ser235 [PhosphoSite]; Ser238 [KEA; PMID 15610030]; Ser240 [KEA, PhosphoSite; PMID 15610030, 16055726]; Ser246 [PhosphoSite, SIGNOR, phosphoELM; PMID 20708156]; Ser253 [PhosphoSite, SIGNOR; PMID 12167711, 20708156]; Ser259 [PhosphoSite]; Ser260 [PhosphoSite]; Ser262 [PhosphoSite, SIGNOR; PMID 12167711, 20708156]; Ser266 [PhosphoSite, phosphoELM]; Ser268 [PhosphoSite, phosphoELM]; Ser269 [PhosphoSite, SIGNOR; PMID 12167711]; Ser275 [PhosphoSite, phosphoELM]; Thr279 [PhosphoSite]; Thr285 [PhosphoSite]; Ser290 [PhosphoSite]; Ser296 [PhosphoSite]; Ser342 [PhosphoSite]; Ser348 [PhosphoSite]; Ser350 [PhosphoSite]; Thr351 [PhosphoSite]; Ser356 [PhosphoSite]; Thr357 [PhosphoSite]; Thr365 [PhosphoSite]; Thr371 [PhosphoSite]; Ser373 [PhosphoSite]; Ser379 [PhosphoSite]; Ser386 [PhosphoSite]; Ser392 [PhosphoSite]; Thr419 [PhosphoSite]; Thr425 [PhosphoSite]
MTSS1: Ser322 [PhosphoSite, REACH, SIGNOR; PMID 24318128]
NCOA3: Ser601 [PhosphoSite, SIGNOR; PMID 19339517]
NEDD9: Ser780 [PhosphoSite]; Thr804 [PhosphoSite]
NFATC3: Thr204 [KEA; PMID 9630228]; Ser207 [KEA; PMID 9630228]; Thr210 [KEA; PMID 9630228]; Ser211 [KEA; PMID 9630228]; Ser215 [KEA; PMID 9630228]
PER2: Ser480 [SIGNOR; PMID 30425162]; Ser662 [HPRD, PhosphoSite, phosphoELM]; Ser665 [HPRD, PhosphoSite]; Ser668 [HPRD, PhosphoSite]; Ser977 [HPRD, KEA, PhosphoSite; PMID 16097765]
PPP5C: Thr362 [PhosphoSite, SIGNOR; PMID 29141220]
PRH1: Ser24 [SIGNOR; PMID 10684652]
PRKD2: Ser244 [PhosphoSite, dbPTM; PMID 17962809]
PSEN2: Ser7 [HPRD, KEA, PhosphoSite, SIGNOR, phosphoELM; PMID 8972483]; Ser9 [HPRD, KEA, PhosphoSite, SIGNOR, phosphoELM; PMID 8972483]; Ser19 [HPRD, KEA, PhosphoSite, SIGNOR, phosphoELM; PMID 20068231, 8972483]; Ser327 [HPRD, KEA, PhosphoSite, SIGNOR, phosphoELM; PMID 9558331, 9990034]; Ser329 [HPRD, KEA; PMID 9558331, 9990034]; Ser330 [HPRD, KEA, PhosphoSite, SIGNOR, phosphoELM; PMID 9558331, 9990034]; Ser334 [HPRD, KEA; PMID 9558331]; Ser335 [HPRD, KEA, PhosphoSite, SIGNOR, phosphoELM; PMID 9558331]
SLC18A2: Ser511 [KEA; PMID 9045708]; Ser513 [KEA; PMID 9045708]
SMARCA4: Ser31 [PhosphoSite, SIGNOR; PMID 30177679]; Ser35 [PhosphoSite, SIGNOR; PMID 30177679]
SNCA: Ser129 [HPRD, PhosphoSite, phosphoELM; PMID 10617630, 10852916]
TARDBP: Ser92 [PhosphoSite]; Ser292 [PhosphoSite]; Ser305 [PhosphoSite]; Ser317 [PhosphoSite]; Ser333 [PhosphoSite]; Ser389 [PhosphoSite]; Ser393 [PhosphoSite]; Ser395 [PhosphoSite]; Ser403 [PhosphoSite]; Ser404 [PhosphoSite]; Ser409 [PhosphoSite]; Ser410 [PhosphoSite]
TOP2B: Ser1130 [PhosphoSite]; Ser1132 [SIGNOR; PMID 32015321]
TP53: Ser9 [HPRD, PhosphoSite, phosphoELM]; Thr18 [HPRD, KEA, NCI-PID, PhosphoSite, SIGNOR, phosphoELM; PMID 10606744, 10673501, 10747897, 10951572, 11551930, 11709713, 11883897, 17570479, 10734067]; Ser20 [HPRD, PhosphoSite, SIGNOR, phosphoELM; PMID 10606744, 10734067]
UHRF1: Ser95 [PhosphoSite, SIGNOR; PMID 23297342]
WEE1: Ser212 [PhosphoSite, SIGNOR; PMID 24817118]
WWTR1: Ser314 [SIGNOR; PMID 24715453]
YAP1: Ser384 [PhosphoSite]; Ser400 [HPRD, PhosphoSite, SIGNOR; PMID 23431053, 24715453]; Ser403 [SIGNOR; PMID 23431053, 24715453]
YWHAQ: Ser232 [KEA; PMID 16045749, 17081983, 9360956, 98030561]
ZNF322: Ser396 [PhosphoSite, SIGNOR; PMID 28581525]